Compound: Cholinephosphorylneogalatriaosylceramide
KEGG compound C13938
Also called: PGL3b

Properties
  Formula: C63H122N2O21P
  Exact mass: 1273.8278
  Mol weight: 1274.6173

Classification
  Lipids > SP  Sphingolipids > SP08 Amphoteric glycosphingolipids

Cross-references
  PubChem: 854182
  ChEBI: 34636
  3DMET: B04614
  NIKKAJI: J2.787.808C
